CDPglucose 4,6-hydro-lyase
KEGG reaction R02426

Equation:
CDP-glucose <=> CDP-4-dehydro-6-deoxy-D-glucose + H2O

Compounds:
- H2O (C00001, H2O)
- CDP-glucose (C00501, C15H25N3O16P2)
- CDP-4-dehydro-6-deoxy-D-glucose (C01219, C15H23N3O15P2)

Substrate-product pairs:
- CDP-glucose / CDP-4-dehydro-6-deoxy-D-glucose (RC00402)

Pathways:
- Biosynthesis of various nucleotide sugars (map00541)
- Metabolic pathways (map01100)
- Biosynthesis of nucleotide sugars (map01250)

Modules:
- CDP-Tyv biosynthesis, Glc-1P => CDP-Par => CDP-Tyv (M01029)
- CDP-Abe biosynthesis, Glc-1P => CDP-Abe (M01030)
- CDP-Asc biosynthesis, Glc-1P => CDP-Asc (M01031)

Enzymes:
- CDP-glucose 4,6-dehydratase (EC 4.2.1.45)

Orthologs:
- CDP-glucose 4,6-dehydratase (rfbG, K01709)

Cross-references:
- RHEA: 17156
